rpsB regulon
Bacillus subtilis 168, SubtiWiki

ribosomal protein uS2

Regulator gene: ribosomal protein S2
Function: translation
Locus: BSU_16490

Repressed targets (1):
- rpsB (BSU_16490), ribosomal protein uS2: autorepression
